One subsystem of iRC1080, a genome-scale metabolic model of Chlamydomonas reinhardtii: 5 reactions and 6 genes.

1. Aconitate hydratase, EC 4.2.1.3
   Citrate ⇌ Isocitrate  (mitochondria)
   Genes: CRv4_Au5_s1_g1822_t1

2. Fumarase  mitochondrial, EC 4.2.1.2
   Fumarate + H2O ⇌ L-Malate  (mitochondria)
   Genes: CRv4_Au5_s1_g1374_t1 or CRv4_Au5_s6_g12484_t1

3. Isocitrate dehydrogenase (NADP), EC 1.1.1.42
   Isocitrate + NADP+ ⇌ 2-Oxoglutarate + CO2 + NADPH  (cytosol)
   Genes: CRv4_Au5_s4_g11563_t1

4. Isocitrate dehydrogenase (NADP+), reversible, EC 1.1.1.42
   Isocitrate + NADP+ ⇌ 2-Oxoglutarate + CO2 + NADPH  (chloroplast)

5. Succinyl-CoA ligase (ADP-forming), EC 6.2.1.5
   ATP + CoA + H+ + Succinate ⇌ ADP + Phosphate + Succinyl-CoA  (mitochondria)
   Genes: CRv4_Au5_s17_g7113_t1 and CRv4_Au5_s3_g11021_t1

Subsystem: TCA cycle;CO2 fixation